Possible Homo sapiens genes, matched automatically to the figure's text: IGF1, BAD, GSK3B, MTOR
Possible Mus musculus genes, matched automatically to the figure's text: ras, Bad, Gsk3b, Mtor

Caption: Roles of cytokines and signaling pathways in the pathogenesis of multiple myeloma. Cytokines and growth factors have been secreted in the bone marrow microenvironment such as IL‐6, IGF‐1, BAFF, APRIL, TNF‐α, and VEGF. These soluble factors activate signaling pathways, including the NF‐κB pathway, PI3K/Akt/mTOR pathway, JAK/STAT pathway, and MAPK pathway, which regulate the survival, proliferation, apoptosis, migration, adhesion, and drug resistance of myeloma cells
Paper: Pathogenesis and treatment of multiple myeloma. Peipei Yang, et al. MedComm (2020). 2022 Jun;3(2):e146. PMC9162151, F3
Pathway figure: Pathogenesis and treatment of multiple myeloma
